CD93
Organism: Homo sapiens
Protein name: Complement component C1q receptor

Ligands in cell-cell communication lists:
1. C1QA (Complement C1q subcomponent subunit A): listed by Baccin 2019 (via LIANA), CellTalkDB, Cellinker (via LIANA), ConnectomeDB2025, EMBRACE (via LIANA), ICELLNET v2, LIANA consensus, LRdb, NicheNet v2, OmniPath ligrecextra, Ramilowski 2015, connectomeDB2020, iTALK; Innate immune; secreted ligand; literature supported; PMID 9476117
2. COL1A1 (Collagen alpha-1(I) chain): listed by Baccin 2019 (via LIANA), CellTalkDB, Cellinker (via LIANA), EMBRACE (via LIANA), LIANA consensus, LRdb, NicheNet v2, OmniPath ligrecextra, Ramilowski 2015, connectomeDB2020, iTALK; secreted ligand; literature supported; PMID 1377218, 16189514
3. COL1A2 (Collagen alpha-2(I) chain): listed by Baccin 2019 (via LIANA), CellTalkDB, Cellinker (via LIANA), EMBRACE (via LIANA), LIANA consensus, LRdb, NicheNet v2, OmniPath ligrecextra, Ramilowski 2015, connectomeDB2020, iTALK; secreted ligand; literature supported; PMID 1377218
4. COL4A1 (Collagen alpha-1(IV) chain): listed by Baccin 2019 (via LIANA), CellTalkDB, Cellinker (via LIANA), EMBRACE (via LIANA), LIANA consensus, LRdb, NicheNet v2, OmniPath ligrecextra, Ramilowski 2015, connectomeDB2020, iTALK; secreted ligand; literature supported; PMID 1377218
5. COL4A2 (Collagen alpha-2(IV) chain): listed by Baccin 2019 (via LIANA), CellTalkDB, Cellinker (via LIANA), EMBRACE (via LIANA), LIANA consensus, LRdb, NicheNet v2, OmniPath ligrecextra, Ramilowski 2015, connectomeDB2020, iTALK; secreted ligand; literature supported; PMID 1377218
6. COL4A3 (Collagen alpha-3(IV) chain): listed by Baccin 2019 (via LIANA), CellTalkDB, Cellinker (via LIANA), EMBRACE (via LIANA), LIANA consensus, LRdb, NicheNet v2, OmniPath ligrecextra, Ramilowski 2015, connectomeDB2020, iTALK; secreted ligand; literature supported; PMID 1377218
7. MBL2 (Mannose-binding protein C): listed by Baccin 2019 (via LIANA), CellTalkDB, Cellinker (via LIANA), ConnectomeDB2025, LIANA consensus, LRdb, NicheNet v2, OmniPath ligrecextra, Ramilowski 2015, connectomeDB2020, iTALK; secreted ligand; literature supported; PMID 9476117
8. COL4A4 (Collagen alpha-4(IV) chain): listed by Baccin 2019 (via LIANA), CellTalkDB, Cellinker (via LIANA), EMBRACE (via LIANA), LIANA consensus, LRdb, NicheNet v2, OmniPath ligrecextra, Ramilowski 2015, iTALK; literature supported; PMID 9136074
9. COL4A5 (Collagen alpha-5(IV) chain): listed by CellTalkDB, Cellinker (via LIANA), LIANA consensus, LRdb, NicheNet v2, OmniPath ligrecextra, Ramilowski 2015, connectomeDB2020, iTALK; secreted ligand; literature supported; PMID 1377218
10. COL4A6 (Collagen alpha-6(IV) chain): listed by CellTalkDB, Cellinker (via LIANA), LIANA consensus, LRdb, NicheNet v2, OmniPath ligrecextra, Ramilowski 2015, connectomeDB2020, iTALK; secreted ligand; literature supported; PMID 1377218, 16189514
11. F12 (Coagulation factor XII): listed by Baccin 2019 (via LIANA), CellTalkDB, Cellinker (via LIANA), LIANA consensus, LRdb, NicheNet v2, OmniPath ligrecextra, Ramilowski 2015, iTALK; literature supported; PMID 11204562, 8710908, 16189514
12. SFTPA2 (Pulmonary surfactant-associated protein A2): listed by CellTalkDB, Cellinker (via LIANA), LIANA consensus, LRdb, NicheNet v2, OmniPath ligrecextra, Ramilowski 2015, connectomeDB2020, iTALK; secreted ligand; literature supported; PMID 9476117
13. KNG1 (Kininogen-1): listed by CellTalkDB, Cellinker (via LIANA), LIANA consensus, LRdb, NicheNet v2, OmniPath ligrecextra, Ramilowski 2015, iTALK; literature supported; PMID 12213329, 8710908
14. MMRN2 (Multimerin-2): listed by ConnectomeDB2025, ICELLNET v2, LIANA consensus, NicheNet v2, connectomeDB2020; secreted ligand; PMID 28671670, 28912033
15. COL5A1 (Collagen alpha-1(V) chain): listed by Cellinker (via LIANA), NicheNet v2
16. COL5A2 (Collagen alpha-2(V) chain): listed by Cellinker (via LIANA), NicheNet v2
17. COL5A3 (Collagen alpha-3(V) chain): listed by Cellinker (via LIANA), NicheNet v2
18. COL2A1 (Collagen alpha-1(II) chain): listed by Cellinker (via LIANA)
19. COL3A1 (Collagen alpha-1(III) chain): listed by Cellinker (via LIANA)
20. FN1 (Fibronectin): listed by Cellinker (via LIANA)
21. IGFBP7 (Insulin-like growth factor-binding protein 7): listed by ConnectomeDB2025; PMID 37333140
22. IL17D (Interleukin-17D): listed by ConnectomeDB2025; inferred from the human pair; PMID 33852831